Organism: Mammalia
Source: CORUM 5.0

Subunits:
- AGTR2
- Mtus1

Complex: AGTR2-Mtus1 (variant 1) complex